NGFR
Organism: Homo sapiens
Identifier: P08138
Protein name: Tumor necrosis factor receptor superfamily member 16

Regulation collected from pathway and interaction resources:
NGF (Beta-nerve growth factor) activates NGFR [AlzPathway, CellCall, CellChatDB, CellPhoneDB, CellTalkDB, Cui2007, DIP, DLRP, EMBRACE, Fantom5, Guide2Pharma, HINT, HPMR, HPRD, KEGG, Kirouac2010, Lit-BM-17, Ramilowski2015, SIGNOR, SPIKE, STRING, Wang, connectomeDB2020, iTALK, scConnect; PMID 16893414, 9775403, 11114882, 14985763, 24224055, 1372492, 1714587, 2172988, 3037029, 22227462, 11729324, 15131306, 15, 10764727, 14699954, 15258592]
APP (Amyloid-beta precursor protein) acts on NGFR [BioGRID, CellTalkDB, Cellinker, DIP, EMBRACE, Fantom5, HINT, Lit-BM-17, STRING, Wang, iTALK; PMID 19710315, 11756426, 24224055, 19225519, 19334058]
NTRK1 (High affinity nerve growth factor receptor) acts on NGFR [DIP, HPRD, Lit-BM-17, PhosphoPoint; PMID 7616616, 7836442, 9927421, 25708205]
BDNF (Neurotrophic factor BDNF precursor form) activates NGFR [AlzPathway, CellCall, CellChatDB, CellPhoneDB, CellTalkDB, DLRP, EMBRACE, Fantom5, Guide2Pharma, KEGG, Ramilowski2015, STRING, Wang, connectomeDB2020, iTALK, scConnect; PMID 9775403, 19908279, 25354496]
CD80 (T-lymphocyte activation antigen CD80) acts on NGFR [CellPhoneDB, Cellinker, ICELLNET, Lit-BM-17, Wojtowicz2020; PMID 32822567, 35922511, 21982860]
NTF3 (Neurotrophin-3) activates NGFR [AlzPathway, CellCall, CellChatDB, CellPhoneDB, CellTalkDB, DLRP, EMBRACE, Fantom5, Guide2Pharma, KEGG, Kirouac2010, Ramilowski2015, STRING, connectomeDB2020, iTALK, scConnect; PMID 9775403, 20036257, 27434667]
RIPK2 (Receptor-interacting serine/threonine-protein kinase 2) acts on NGFR [HINT, HPRD, KEGG, PhosphoPoint, Wang; PMID 26646181, 11487608, 16498402]
NTF4 (Neurotrophin-4) activates NGFR [AlzPathway, CellCall, CellChatDB, CellPhoneDB, CellTalkDB, DLRP, EMBRACE, Fantom5, Guide2Pharma, HPRD, KEGG, Kirouac2010, Ramilowski2015, STRING, connectomeDB2020, iTALK, scConnect; PMID 9775403, 7541633]
PRKACB (cAMP-dependent protein kinase catalytic subunit beta) activates NGFR [HPRD, HPRD-phos, Lit-BM-17, PhosphoPoint, PhosphoSite, SIGNOR, Wang, iPTMnet, phosphoELM; PMID 12682012, 26119933]
IL2 (Interleukin-2) acts on NGFR [CellTalkDB, Cellinker, EMBRACE, Fantom5, HPRD, Ramilowski2015, iTALK; PMID 1316918]
MAPK1 (Mitogen-activated protein kinase 1) acts on NGFR [HPRD, PhosphoPoint; PMID 8407983]
MAPK3 (Mitogen-activated protein kinase 3) acts on NGFR [HPRD, PhosphoPoint; PMID 8407983]
NTRK2 (BDNF/NT-3 growth factors receptor) acts on NGFR [HPRD, PhosphoPoint; PMID 9927421]
NTRK3 (NT-3 growth factor receptor) acts on NGFR [HPRD, PhosphoPoint; PMID 9927421]
NTS (Neurotensin/neuromedin N) acts on NGFR [CellTalkDB, EMBRACE, Fantom5, STRING, iTALK; PMID 32196115]
OMG (Oligodendrocyte-myelin glycoprotein) acts on NGFR [CellTalkDB, Fantom5, STRING, iTALK; PMID 32196115]
PRKCG (Protein kinase C gamma type) acts on NGFR [PhosphoSite, iPTMnet; PMID 19710323]
PTPN13 (Tyrosine-protein phosphatase non-receptor type 13) acts on NGFR [HPRD, PDZBase; PMID 10544233]
RTN4 (Reticulon-4) acts on NGFR [CellTalkDB, EMBRACE, Fantom5, STRING, iTALK; PMID 32196115]
Signalling regulators without a cited paper, each activates NGFR: ADAM17, APH1A, APH1B, IKBKB, MYD88, NCSTN, PSEN1, PSENEN [Wang]; NT5E [KEGG]
Signalling regulators without a cited paper, each acts on NGFR: KLK3 [CellChatDB]; PRKACA, PRKX, PRKY [HPRD, PhosphoSite, phosphoELM]
SP1 (Transcription factor Sp1) represses transcription of NGFR [ENCODE-distal, ExTRI, TFactS; PMID 11839795, 19114034, 21123453]
EGR1 (Early growth response protein 1) induces transcription of NGFR [ExTRI, NTNU.Curated, PAZAR, DoRothEA confidence D; PMID 17916431, 8846003]
MYCN (N-myc proto-oncogene protein) represses transcription of NGFR [ExTRI, NTNU.Curated, TRRUST, DoRothEA confidence D; PMID 21123453]
Transcription factors without a cited paper, each induces transcription of NGFR: SP1+ZBTB17 [KEGG-MEDICUS]
Phosphorylation at Ser277 by PRKCG [PhosphoSite]
Phosphorylation at Ser303 by PRKACB [HPRD, KEA, PhosphoSite, SIGNOR, phosphoELM; PMID 12682012]; PRKACA [HPRD, PhosphoSite, phosphoELM]; PRKX [HPRD, PhosphoSite, phosphoELM]; PRKY [HPRD, PhosphoSite, phosphoELM]
Binding partners, no direction known: ARHGDIA [HINT, KEGG; PMID 26646181, 38253689]; FSCN1 [HPRD, Lit-BM-17; PMID 12789270]; KIDINS220 [HINT, HPRD; PMID 11150334, 15378608]; LINGO1 [HINT, HPRD; PMID 14966521, 20659559]; MAGED1 [HPRD, KEGG, SPIKE, Wang; PMID 10985348, 16713569]; NDN [HINT, HPRD; PMID 12414813, 12716928, 14593116]; NGFR [BioGRID, HINT, Lit-BM-17; PMID 27084575, 14960584, 26646181, 30293939, 11756426]; RTN4R [HINT, HPRD; PMID 14966521, 15953414, 12422217]; SALL2 [DOMINO, Lit-BM-17, SPIKE; PMID 19131967]; SORT1 [BioGRID, HPRD, KEGG, Wang; PMID 21261755, 14985763]; SQSTM1 [InnateDB, Wang; PMID 11244088]; TRADD [HINT, HPRD; PMID 12604596, 34175311]; TRAF2 [HPRD, SPIKE; PMID 10514511, 16713569]; TRAF4 [BioGRID, HINT, HPRD; PMID 9626059, 10514511]; TRAF6 [HINT, HPRD, InnateDB, KEGG, Wang; PMID 11244088, 14960584, 10514511, 9915784]

Intercellular roles and location: adhesion, cell adhesion, cell surface, extracellular, intracellular, plasma membrane, plasma membrane transmembrane, receptor, receptor regulator, transmembrane, transmembrane predicted
NetPath pathways: Brain-derived neurotrophic factor (BDNF)